2-hydroxyphenazine biosynthesis

4 reactions in ModelSEED biochemistry, ordered through shared intermediates.

1. RXN-9065.c (rxn25342): O2 + H+ + phenazine-1-carboxylic acid + NADH-P-OR-NOP <=> H2O + 1-phenazinecarboxylic acid, 2-hydroxy + NAD-P-OR-NOP
2. RXN-9066.c (rxn25345): H+ + 1-phenazinecarboxylic acid, 2-hydroxy => CO2 + 2-hydroxy-5,10-diazaanthracene
3. RXN-9065.c.metaexp.NADP_NADPH (rxn37404): NADPH + O2 + H+ + phenazine-1-carboxylic acid => H2O + NADP + 1-phenazinecarboxylic acid, 2-hydroxy
4. RXN-9065.c.metaexp.NAD_NADH (rxn37405): NADH + O2 + H+ + phenazine-1-carboxylic acid => H2O + NAD + 1-phenazinecarboxylic acid, 2-hydroxy

Classes: Antibiotic Biosynthesis; Secondary Metabolite Biosynthesis